RHEA:33031: L-iditol 2-dehydrogenase

Enzyme classification: EC 1.1.1.14, L-iditol 2-dehydrogenase
Equation: keto-D-fructose + NADH + H(+) = D-sorbitol + NAD(+)
Participants:
- keto-D-fructose: CHEBI:48095; formula C6H12O6, charge 0; SMILES O=C(CO)[C@@H](O)[C@H](O)[C@H](O)CO
- NADH [NADH(2−)]: CHEBI:57945; formula C21H27N7O14P2, charge -2; SMILES NC(=O)C1=CN([C@@H]2O[C@H](COP(=O)([O-])OP(=O)([O-])OC[C@H]3O[C@@H](n4cnc5c(N)ncnc54)[C@H](O)[C@@H]3O)[C@@H](O)[C@H]2O)C=CC1
- H(+) [hydron]: CHEBI:15378; formula H, charge 1; SMILES [H+]
- D-sorbitol [D-glucitol]: CHEBI:17924; formula C6H14O6, charge 0; SMILES OC[C@@H](O)[C@@H](O)[C@H](O)[C@@H](O)CO
- NAD(+) [NAD(1−)]: CHEBI:57540; formula C21H26N7O14P2, charge -1; SMILES NC(=O)c1ccc[n+]([C@@H]2O[C@H](COP(=O)([O-])OP(=O)([O-])OC[C@H]3O[C@@H](n4cnc5c(N)ncnc54)[C@H](O)[C@@H]3O)[C@@H](O)[C@H]2O)c1
Reaction SMILES (left to right): O=C(CO)[C@@H](O)[C@H](O)[C@H](O)CO.NC(=O)C1=CN([C@@H]2O[C@H](COP(=O)([O-])OP(=O)([O-])OC[C@H]3O[C@@H](N4C=NC5=C4N=CN=C5N)[C@H](O)[C@@H]3O)[C@@H](O)[C@H]2O)C=CC1.[H+]>>OC[C@@H](O)[C@@H](O)[C@H](O)[C@@H](O)CO.NC(=O)C1=CC=C[N+]([C@@H]2O[C@H](COP(=O)([O-])OP(=O)([O-])OC[C@H]3O[C@@H](N4C=NC5=C4N=CN=C5N)[C@H](O)[C@@H]3O)[C@@H](O)[C@H]2O)=C1
Status: approved, chemically balanced.
Gene Ontology function: GO:0003939 L-iditol 2-dehydrogenase (NAD+) activity
Cross-references: Reactome R-HSA-5652195.7; KEGG R00875; MetaCyc RXN-7644
Specific form of: a secondary alcohol + NAD(+) = a ketone + NADH + H(+) (RHEA:10740)

Enzymes curated in Swiss-Prot (18 proteins, 17 organisms):
- Agrobacterium fabrum (strain C58 / ATCC 33970) (Agrobacterium tumefaciens (strain C58)): Atu3164, Galactitol 2-dehydrogenase (A9CES4; experimental; PMID:26472925)
- Arabidopsis thaliana (Mouse-ear cress): SDH, Sorbitol dehydrogenase (Q9FJ95; physiological direction right-to-left; experimental; PMID:23498864)
- Bacillus subtilis (strain 168): gutB, Sorbitol dehydrogenase (Q06004; experimental; PMID:1460002)
- Bos taurus (Bovine): SORD, Sorbitol dehydrogenase (Q58D31; experimental; PMID:9143345)
- Cereibacter sphaeroides (Rhodobacter sphaeroides): polS, Sorbitol dehydrogenase (Q59787; physiological direction right-to-left; experimental; PMID:7551049)
- Gallus gallus (Chicken): SORD, Sorbitol dehydrogenase (P0DMQ6; experimental; PMID:15649778)
- Homo sapiens (Human): SORD, Sorbitol dehydrogenase (Q00796; physiological direction right-to-left; experimental; PMID:12962626, PMID:3365415)
- Mus musculus (Mouse): Sord, Sorbitol dehydrogenase (Q64442; experimental; PMID:6852349)
- Ovis aries (Sheep): SORD, Sorbitol dehydrogenase (P07846; experimental; PMID:1459146)
- Rattus norvegicus (Rat): Sord, Sorbitol dehydrogenase (P27867; experimental; PMID:6862079)
- Saccharomyces cerevisiae (strain ATCC 204508 / S288c) (Baker's yeast): SOR1, Sorbitol dehydrogenase 1 (P35497; experimental; PMID:8125328); SOR2, Sorbitol dehydrogenase 2 (Q07786; by similarity)
- Bombyx mori (Silk moth): SDH, Sorbitol dehydrogenase (Q02912; by similarity)
- Halalkalibacterium halodurans (strain ATCC BAA-125 / DSM 18197 / FERM 7344 / JCM 9153 / C-125) (Bacillus halodurans): gutB, Sorbitol dehydrogenase (Q9Z9U1; by similarity)
- Macaca fascicularis (Crab-eating macaque) (Cynomolgus monkey): SORD, Sorbitol dehydrogenase (Q4R639; by similarity)
- Pongo abelii (Sumatran orangutan) (Pongo pygmaeus abelii): SORD, Sorbitol dehydrogenase (Q5R5F3; by similarity)
- Schizosaccharomyces pombe (strain 972 / ATCC 24843) (Fission yeast): tms1, Sorbitol dehydrogenase (P36624; by similarity)
- Sus scrofa (Pig): SORD, Sorbitol dehydrogenase (Q29318; by similarity)

Literature: PMID:667078, PMID:6782033, PMID:23498864, PMID:22245674, PMID:6852349
